Candidate Homo sapiens genes, from OCR of the figure and alias matching: MIR122, MMP13, IL1R1, TNF, WNT1, WNT2, WNT2B, WNT3, WNT3A, WNT4, WNT6, WNT7A, WNT7B, WNT8A, WNT8B, WNT9A, WNT9B, WNT10A, WNT10B, WNT11, WNT16, WNT5A, WNT5B, IL1B, RPSA, LRP1, PTPRA, MVP, FZD1, FZD10, FZD2, FZD3, FZD4, FZD5, FZD6, FZD7, FZD8, FZD9, MIR451A

Caption: Proposed mechanism of WNT/β‐catenin signaling and inhibition in rat articular chondrocytes. WNT/β‐catenin agonist LiCl inhibits MMP‐13 and PGE2 production when stimulated with IL‐1β, but only protects against the TNF‐α‐stimulated increases in PGE2 and not MMP‐13. Inhibiting WNT/β‐catenin signaling using XAV or PKF exacerbated the production of MMP‐13 and PGE2 in IL‐1β‐stimulated cultures, but only PGE2 in TNF‐α‐stimulated cultures. How miR‐122 and miR‐451 are interacting with the WNT/β‐catenin signaling pathway remains to be elucidated. AA, arachidonic acid; IL‐1β, interleukin‐1β; LiCl, lithium chloride; MMP‐13, matrix metalloproteinase‐13; PGE2, prostaglandin E2; TNF‐α, tumor necrosis factor‐α.
Paper: miR‐122 and the WNT/β‐catenin pathway inhibit effects of both interleukin‐1β and tumor necrosis factor‐α in articular chondrocytes in vitro. Kayla M. Scott, et al. J Cell Biochem. 2022 Jun;123(6):1053-1063. PMC9320820, F5
Pathway figure: miR‐122 and the WNT/B‐catenin pathway inhibit effects of both interleukin‐1B and tumor necrosis factor‐A in articular chondrocytes in vitro
